germacrene biosynthesis

Source: MetaCyc pathway diagram

Processes:
1. (2E,6E)-farnesyl diphosphate => (-)-germacrene D + diphosphate
   catalysed by: germacrene D synthase; δ-selinene synthase
2. (2E,6E)-farnesyl diphosphate => (+)-germacrene D + diphosphate
   catalysed by: (+)-germacrene D synthase; germacrene D synthase; (+)-germacrene D synthase (needs or is activated by Mn2+, Co2+, Mg2+, Ni2+) (inhibited by Cu2+, Zn2+)
3. (2E,6E)-farnesyl diphosphate => diphosphate + germacrene C
   catalysed by: δ-selinene synthase; germacrene C synthase
4. (2E,6E)-farnesyl diphosphate => diphosphate + (+)-germacrene A
   catalysed by: germacrene A synthase; GAS; CiGASsh; δ-selinene synthase; δ-guaiene synthase
5. (2E,6E)-farnesyl diphosphate => (E,E)-germacrene B + diphosphate
   catalysed by: δ-selinene synthase; SSTLH2; germacrene B synthase

Identifier: PWY-5733
